RHEA:14105: pyrroline-5-carboxylate reductase

Enzyme classification: EC 1.5.1.2, pyrroline-5-carboxylate reductase
Equation: L-proline + NAD(+) = (S)-1-pyrroline-5-carboxylate + NADH + 2 H(+)
Left side:
- L-proline [L-proline zwitterion]: CHEBI:60039; formula C5H9NO2, charge 0; SMILES O=C([O-])[C@@H]1CCC[NH2+]1
- NAD(+) [NAD(1−)]: CHEBI:57540; formula C21H26N7O14P2, charge -1; SMILES NC(=O)c1ccc[n+]([C@@H]2O[C@H](COP(=O)([O-])OP(=O)([O-])OC[C@H]3O[C@@H](n4cnc5c(N)ncnc54)[C@H](O)[C@@H]3O)[C@@H](O)[C@H]2O)c1
Right side:
- (S)-1-pyrroline-5-carboxylate: CHEBI:17388; formula C5H6NO2, charge -1; SMILES O=C([O-])[C@@H]1CCC=N1
- NADH [NADH(2−)]: CHEBI:57945; formula C21H27N7O14P2, charge -2; SMILES NC(=O)C1=CN([C@@H]2O[C@H](COP(=O)([O-])OP(=O)([O-])OC[C@H]3O[C@@H](n4cnc5c(N)ncnc54)[C@H](O)[C@@H]3O)[C@@H](O)[C@H]2O)C=CC1
- 2 x H(+) [hydron]: CHEBI:15378; formula H, charge 1; SMILES [H+]
Reaction SMILES (left to right): O=C([O-])[C@@H]1CCC[NH2+]1.NC(=O)C1=CC=C[N+]([C@@H]2O[C@H](COP(=O)([O-])OP(=O)([O-])OC[C@H]3O[C@@H](N4C=NC5=C4N=CN=C5N)[C@H](O)[C@@H]3O)[C@@H](O)[C@H]2O)=C1>>[H][C@@]1(C(=O)[O-])CCC=N1.NC(=O)C1=CN([C@@H]2O[C@H](COP(=O)([O-])OP(=O)([O-])OC[C@H]3O[C@@H](N4C=NC5=C4N=CN=C5N)[C@H](O)[C@@H]3O)[C@@H](O)[C@H]2O)C=CC1.[H+].[H+]
Status: approved, chemically balanced.
Cross-references: EcoCyc PYRROLINECARBREDUCT-RXN; MetaCyc PYRROLINECARBREDUCT-RXN; Reactome R-HSA-70664.7; KEGG R01248

Enzymes curated in Swiss-Prot (63 proteins, 51 organisms):
- Escherichia coli (strain K12): proC, Pyrroline-5-carboxylate reductase (P0A9L8; experimental; PMID:12133, PMID:6296787)
- Homo sapiens (Human): PYCR1, Pyrroline-5-carboxylate reductase 1, mitochondrial (P32322; physiological direction right-to-left; experimental; PMID:16730026, PMID:23024808, PMID:28258219); PYCR3, Pyrroline-5-carboxylate reductase 3 (Q53H96; physiological direction right-to-left; experimental; PMID:23024808, PMID:36414121); PYCR2, Pyrroline-5-carboxylate reductase 2 (Q96C36; physiological direction right-to-left; experimental; PMID:23024808, PMID:2722838, PMID:6894153)
- Kluyveromyces lactis (strain ATCC 8585 / CBS 2359 / DSM 70799 / NBRC 1267 / NRRL Y-1140 / WM37) (Yeast) (Candida sphaerica): PRO3, Pyrroline-5-carboxylate reductase (Q6CR99; experimental; PMID:24912400)
- Pseudomonas aeruginosa (strain ATCC 15692 / DSM 22644 / CIP 104116 / JCM 14847 / LMG 12228 / 1C / PRS 101 / PAO1): proC, Pyrroline-5-carboxylate reductase (P22008; experimental; PMID:2107123)
- Saccharomyces cerevisiae (strain ATCC 204508 / S288c) (Baker's yeast): PRO3, Pyrroline-5-carboxylate reductase (P32263; physiological direction right-to-left; experimental; PMID:1592829)
- Treponema pallidum (strain DSM 117211 / Nichols): proC, Pyrroline-5-carboxylate reductase (P27771; experimental; PMID:2188947)
- Actinidia chinensis var. chinensis (Chinese soft-hair kiwi): CEY00_Acc23110, Pyrroline-5-carboxylate reductase (O04016)
- Aquifex aeolicus (strain VF5): proC, Pyrroline-5-carboxylate reductase (O66553; by sequence model)
- Arabidopsis thaliana (Mouse-ear cress): PROC1, Pyrroline-5-carboxylate reductase (P54904)
- Bacillus spizizenii (strain ATCC 23059 / NRRL B-14472 / W23) (Bacillus subtilis subsp. spizizenii): proH, Pyrroline-5-carboxylate reductase 1 (E0TY11; by sequence model)
- Bacillus subtilis (strain 168): proH, Pyrroline-5-carboxylate reductase 1 (P0CI77; by sequence model); proI, Pyrroline-5-carboxylate reductase 2 (P54552; by sequence model); proG, Pyrroline-5-carboxylate reductase 3 (Q00777)
- Bos taurus (Bovine): PYCR2, Pyrroline-5-carboxylate reductase 2 (Q17QJ7; physiological direction right-to-left; by similarity); PYCR3, Pyrroline-5-carboxylate reductase 3 (Q58D08; physiological direction right-to-left; by similarity); PYCR1, Pyrroline-5-carboxylate reductase 1, mitochondrial (Q58DT4; physiological direction right-to-left; by similarity)
- Caenorhabditis elegans: pycr-4, Putative pyrroline-5-carboxylate reductase 4 (Q20848)
- Corynebacterium glutamicum (strain ATCC 13032 / DSM 20300 / JCM 1318 / BCRC 11384 / CCUG 27702 / LMG 3730 / NBRC 12168 / NCIMB 10025 / NRRL B-2784 / 534): proC, Pyrroline-5-carboxylate reductase (P0C1E4; by sequence model)
- Corynebacterium melassecola: proC, Pyrroline-5-carboxylate reductase (P0C1E5; by sequence model)
- Danio rerio (Zebrafish) (Brachydanio rerio): pycr3, Pyrroline-5-carboxylate reductase 3 (Q5SPD7; physiological direction right-to-left; by similarity)
- Dictyostelium discoideum (Social amoeba): pycr1, Pyrroline-5-carboxylate reductase 1 (Q54IL7); pycr2, Pyrroline-5-carboxylate reductase 2 (Q55E34)
- Glycine max (Soybean) (Glycine hispida): Pyrroline-5-carboxylate reductase (P17817)
- Haemophilus influenzae (strain ATCC 51907 / DSM 11121 / KW20 / Rd): proC, Pyrroline-5-carboxylate reductase (P43869; by sequence model)
- Helicobacter pylori (strain ATCC 700392 / 26695) (Campylobacter pylori): proC, Pyrroline-5-carboxylate reductase (O25773; by sequence model)
- Helicobacter pylori (strain J99 / ATCC 700824) (Campylobacter pylori J99): proC, Pyrroline-5-carboxylate reductase (Q9ZK56; by sequence model)
- Lophium arboricola (Zalerion arboricola): P5CR, Pyrroline-5-carboxylate reductase (Q12740)
- Macaca fascicularis (Crab-eating macaque) (Cynomolgus monkey): PYCR3, Pyrroline-5-carboxylate reductase 3 (Q4R531; physiological direction right-to-left; by similarity); PYCR2, Pyrroline-5-carboxylate reductase 2 (Q4R6W7; physiological direction right-to-left; by similarity)
- Methanobrevibacter smithii: proC, Pyrroline-5-carboxylate reductase (P22350)
- Methanosarcina acetivorans (strain ATCC 35395 / DSM 2834 / JCM 12185 / C2A): proC, Pyrroline-5-carboxylate reductase (Q9HH99; by sequence model)
- Mus musculus (Mouse): Pycr2, Pyrroline-5-carboxylate reductase 2 (Q922Q4; physiological direction right-to-left; by similarity); Pycr1, Pyrroline-5-carboxylate reductase 1, mitochondrial (Q922W5; physiological direction right-to-left; by similarity); Pycr3, Pyrroline-5-carboxylate reductase 3 (Q9DCC4; physiological direction right-to-left; by similarity)
- Mycobacterium leprae (strain TN): proC, Pyrroline-5-carboxylate reductase (P46725; by sequence model)
- Mycobacterium tuberculosis (strain ATCC 25618 / H37Rv): proC, Pyrroline-5-carboxylate reductase (P9WHU7; by sequence model)
- Mycobacterium tuberculosis (strain CDC 1551 / Oshkosh): proC, Pyrroline-5-carboxylate reductase (P9WHU6; by sequence model)
- Neurospora crassa (strain ATCC 24698 / 74-OR23-1A / CBS 708.71 / DSM 1257 / FGSC 987): pro-1, Pyrroline-5-carboxylate reductase (Q12641)
- Pasteurella multocida (strain Pm70): proC, Pyrroline-5-carboxylate reductase (Q9CPE8; by sequence model)
- Penicillium fellutanum: phqD, Pyrroline-5-carboxylate reductase (L0E163; curator inference; PMID:23213353)
- Pisum sativum (Garden pea) (Lathyrus oleraceus): PROC, Pyrroline-5-carboxylate reductase (Q04708)
- Pongo abelii (Sumatran orangutan) (Pongo pygmaeus abelii): PYCR1, Pyrroline-5-carboxylate reductase 1, mitochondrial (Q5R9X6; physiological direction right-to-left; by similarity); PYCR2, Pyrroline-5-carboxylate reductase 2 (Q5RAQ3; physiological direction right-to-left; by similarity)
- Rattus norvegicus (Rat): Pycr3, Pyrroline-5-carboxylate reductase 3 (Q5PQJ6; physiological direction right-to-left; by similarity); Pycr2, Pyrroline-5-carboxylate reductase 2 (Q6AY23; physiological direction right-to-left; by similarity)
- Schizosaccharomyces pombe (strain 972 / ATCC 24843) (Fission yeast): pro3, Pyrroline-5-carboxylate reductase (Q9P7Y7)
- Shigella flexneri: proC, Pyrroline-5-carboxylate reductase (P0A9L9; by sequence model)
- Staphylococcus aureus (strain COL): proC, Pyrroline-5-carboxylate reductase (Q5HFR9; by sequence model)
- Staphylococcus aureus (strain MRSA252): proC, Pyrroline-5-carboxylate reductase (Q6GGJ5; by sequence model)
- Staphylococcus aureus (strain MSSA476): proC, Pyrroline-5-carboxylate reductase (Q6G961; by sequence model)
- Staphylococcus aureus (strain MW2): proC, Pyrroline-5-carboxylate reductase (Q7A0U1; by sequence model)
- Staphylococcus aureus (strain Mu50 / ATCC 700699): proC, Pyrroline-5-carboxylate reductase (Q99TZ0; by sequence model)
- Staphylococcus aureus (strain N315): proC, Pyrroline-5-carboxylate reductase (Q7A5G8; by sequence model)
- Staphylococcus epidermidis (strain ATCC 12228 / FDA PCI 1200): proC, Pyrroline-5-carboxylate reductase (Q8CP51; by sequence model)
- Staphylococcus epidermidis (strain ATCC 35984 / DSM 28319 / BCRC 17069 / CCUG 31568 / BM 3577 / RP62A): proC, Pyrroline-5-carboxylate reductase (Q5HP48; by sequence model)
- Staphylococcus haemolyticus (strain JCSC1435): proC, Pyrroline-5-carboxylate reductase (Q4L6K3; by sequence model)
- Staphylococcus saprophyticus subsp. saprophyticus (strain ATCC 15305 / DSM 20229 / NCIMB 8711 / NCTC 7292 / S-41): proC, Pyrroline-5-carboxylate reductase (Q49XV0; by sequence model)
- Synechocystis sp. (strain ATCC 27184 / PCC 6803 / Kazusa): proC, Pyrroline-5-carboxylate reductase (P74572; by sequence model)
- Thermus thermophilus (strain ATCC BAA-163 / DSM 7039 / HB27): proC, Pyrroline-5-carboxylate reductase (P54893; by sequence model)
- Vibrio alginolyticus: proC, Pyrroline-5-carboxylate reductase (P52053; by sequence model)
- Xenopus laevis (African clawed frog): pycr3, Pyrroline-5-carboxylate reductase 3 (A1L2Q8; physiological direction right-to-left; by similarity)

Literature: PMID:2722838, PMID:6296787, PMID:23024808, PMID:12133, PMID:2188947, PMID:6894153, PMID:34003320, PMID:16730026, PMID:36414121
